# RADX
Organism: Homo sapiens
Identifier: Q6NSI4
Protein name: RPA-related protein RADX

Regulation collected from pathway and interaction resources:
1. Binding partners, no direction known: MLH1 [HINT, HuRI, IntAct; PMID 27229929, 21516116, 25416956, 31515488, 32296183]

Intercellular roles and location: intracellular, transmembrane, transmembrane predicted